Kinase or kinase group: CK2 group
Species: Canis familiaris
Database: Phospho.ELM

Substrates and sites (1):
- CASQ2 (calsequestrin 2): S397 EDDDDDDGNNSDEESNDDSDD; S401 DDDGNNSDEESNDDSDDDDE; S405 NNSDEESNDDSDDDDE; PMID 1985907
